MNXR200112: reaction in the MetaNetX namespace

Reaction: cyathatriol (MNXM1378763) + NADP(+) (MNXM5) = H(+) (MNXM1) + cyathin A3 (MNXM47986) + NADPH (MNXM738702)
Mass and charge balanced.
EC numbers: 1.1.1

The same reaction in each source database:
- MetaCyc RXN-23534: cyathatriol + NADP+ => cyathin A3 + NADPH + H+
